Trifolirhizin (cpd07424) in ModelSEED biochemistry

formula C22H22O10, charge 0, mass 446.0; SMILES OC[C@H]1O[C@@H](Oc2ccc3c(c2)OC[C@H]2c4cc5c(cc4O[C@@H]32)OCO5)[C@H](O)[C@@H](O)[C@@H]1O; InChIKey VGSYCWGXBYZLLE-QEEQPWONSA-N

Synonyms: (-)-Maackiain 3-O-glucoside; (-)-maackiain-3-O-glucoside

KEGG C10538; MetaCyc CPD-4222

Formed in:
- UDP-glucose + (-)-Maackiain => UDP + H+ + Trifolirhizin (rxn07567, EC 2.4.1.170)
- (-)-Maackiain => Trifolirhizin (rxn07570)
- (-)-Maackiain + UDP-GLUCOSE => UDP + H+ + Trifolirhizin (rxn23928, EC 2.4.1.170)
- H2O + (-)-maackiain-3-O-glucoside-6''-malonate => H+ + Malonate + Trifolirhizin (rxn23930)
- beta-D-Glucose + (-)-Maackiain => H2O + Trifolirhizin (rxn23931)
- D-Glucose + (-)-Maackiain => H2O + Trifolirhizin (rxn45247)
Consumed in:
- Malonyl-CoA + Trifolirhizin <=> CoA + (-)-Maackiain-3-O-glucosyl-6''-O-malonate (rxn07568, EC 2.3.1.115)
- Trifolirhizin => (-)-Maackiain-3-O-glucosyl-6''-O-malonate (rxn07569)
- H2O + ATP + Malonyl-CoA + Trifolirhizin <=> CoA + PPi + AMP + H+ + (-)-maackiain-3-O-glucoside-6''-malonate (rxn23929, EC 2.3.1.115)
- Malonyl-CoA + Trifolirhizin <=> CoA + (-)-maackiain-3-O-glucoside-6''-malonate (rxn44573)